SEC61 translocon complex, SEC61G2 variant
Organism: Drosophila melanogaster
Complex Portal accession: CPX-2650

Translocates hydrophilic polypeptide segments of newly synthesized proteins across the endoplasmic reticulum membrane and integrates hydrophobic transmembrane segments into the membrane for subsequent transport to other subcellular locations via vesicular trafficking. The complex associates with several other molecular machines and enzymes, such as the ribosome, the SEC62-SEC63 complex, and oligosaccharyltransferase complex which selectively glycosylates nascent polypeptide chains in the endoplasmic reticulum.

Properties: The SEC61 complex forms a water-filled channel to allow passage of hydrophilic polypeptides across the membrane The complex acts as a receptor for the ribosome via its cytosolic loops. The alignment of the ribosomal tunnel with the central pore of the complex allows direct movement of the nascent chain from the ribosomal tunnel exit across or into the membrane.

Gene Ontology: signal sequence binding (GO:0005048); SRP-dependent cotranslational protein targeting to membrane, translocation (GO:0006616); Sec61 translocon complex (GO:0005784)

Components:
1. Sec61beta (UniProt Q7JZN0)
2. Sec61alpha (UniProt Q8STG9)
3. Sec61gamma (Protein transport protein Sec61 gamma-2 subunit, UniProt Q9VWE9)

Evidence: biological system reconstruction evidence based on inference from background scientific knowledge used in manual assertion (ECO:0005547)
References: PMID 35940906, PMID 34884562, PMID 15901661